Pathway figure: MTORC2 signaling pathway
Paper: Regulation of mRNA Translation by Signaling Pathways. Philippe P. Roux, et al. Cold Spring Harb Perspect Biol. 2012 Nov;4(11):a012252. PMC3536343, F2

Caption: Schematic representation of mTORC2 signaling pathway. Cellular functions of mTORC2 are described less well than those of mTORC1. Protor, Rictor, and mSin1 (orange) are specific components of mTORC2. mTORC2 stimulates the activity of AGC kinase family members (blue) by phosphorylating residues localized in their hydrophobic motifs. Phosphorylation of PKC, AKT, and SGK1 by mTORC2 is thought to influence cytoskeletal organization and cell survival, respectively. In addition, it was recently reported that mTORC2 associates with the ribosome. It appears that ribosome-localized mTORC2 cotranslationally phosphorylates nascent polypeptide chains as they emerge from the ribosome thus facilitating their optimal folding. Upstream regulators of mTORC2 are still largely elusive. T bars represent inhibitory signals, whereas arrows indicate stimulatory signals. Abbreviations and detailed explanations are provided in the text.
